SBML model, repository matthiaskoenig/sbmlutils: ecoli (BOUNDS)

E.coli core DFBA model
Model version: 2
BOUNDS submodel
Submodel for dynamically calculating the flux bounds. The dynamically changing flux bounds are the input to the FBA model.
Description
This is a metabolism model of Escherichia coli str. K-12 substr. MG1655 in SBML format.
The content of this model has been carefully created in a manual research effort. This file has been exported from the software COBRApy and further processed with the JSBML-based ModelPolisher application.
Copyright © 2016 The Regents of the University of California.
Redistribution and use of any part of this model from BiGG Models knowledge-base, with or without modification, are permitted provided that the following conditions are met:
Redistributions of this SBML file must retain the above copyright notice, this list of conditions and the following disclaimer.
Redistributions in a different form must reproduce the above copyright notice, this list of conditions and the following disclaimer in the documentation and/or other materials provided with the distribution.
For specific licensing terms about this particular model and regulations of commercial use, see this model in BiGG Models knowledge-base.
References When using content from BiGG Models knowledge-base in your research works, please cite
King ZA, Lu JS, Dräger A, Miller PC, Federowicz S, Lerman JA, Ebrahim A, Palsson BO, and Lewis NE. (2015). BiGG Models: A platform for integrating, standardizing, and sharing genome-scale models. Nucl Acids Res. doi:10.1093/nar/gkv1049

Compartments: bioreactor (size 1)

Species
- Acetate: symbol ac_e; initial 1
- Acetaldehyde: symbol acald_e; initial 1
- 2-Oxoglutarate: symbol akg_e; initial 1
- CO2: symbol co2_e; initial 1
- Ethanol: symbol etoh_e; initial 1
- Formate: symbol for_e; initial 1
- D-Fructose: symbol fru_e; initial 1
- Fumarate: symbol fum_e; initial 1
- D-Glucose: symbol glc__D_e; initial 1
- L-Glutamine: symbol gln__L_e; initial 1
- L-Glutamate: symbol glu__L_e; initial 1
- H2O: symbol h2o_e; initial 1
- H+: symbol h_e; initial 1
- D-Lactate: symbol lac__D_e; initial 1
- L-Malate: symbol mal__L_e; initial 1
- Ammonium: symbol nh4_e; initial 1
- O2: symbol o2_e; initial 1
- Phosphate: symbol pi_e; initial 1
- Pyruvate: symbol pyr_e; initial 1
- Succinate: symbol succ_e; initial 1

Rules and equations
- lb_EX_ac_e = max(fbalb_EX_ac_e, (-ac_e) * bioreactor / dt)
- ub_EX_ac_e = fbaub_EX_ac_e
- lb_EX_acald_e = max(fbalb_EX_acald_e, (-acald_e) * bioreactor / dt)
- ub_EX_acald_e = fbaub_EX_acald_e
- lb_EX_akg_e = max(fbalb_EX_akg_e, (-akg_e) * bioreactor / dt)
- ub_EX_akg_e = fbaub_EX_akg_e
- lb_EX_co2_e = max(fbalb_EX_co2_e, (-co2_e) * bioreactor / dt)
- ub_EX_co2_e = fbaub_EX_co2_e
- lb_EX_etoh_e = max(fbalb_EX_etoh_e, (-etoh_e) * bioreactor / dt)
- ub_EX_etoh_e = fbaub_EX_etoh_e
- lb_EX_for_e = max(fbalb_EX_for_e, (-for_e) * bioreactor / dt)
- ub_EX_for_e = fbaub_EX_for_e
- lb_EX_fru_e = max(fbalb_EX_fru_e, (-fru_e) * bioreactor / dt)
- ub_EX_fru_e = fbaub_EX_fru_e
- lb_EX_fum_e = max(fbalb_EX_fum_e, (-fum_e) * bioreactor / dt)
- ub_EX_fum_e = fbaub_EX_fum_e
- lb_EX_glc__D_e = max(fbalb_EX_glc__D_e, (-glc__D_e) * bioreactor / dt)
- ub_EX_glc__D_e = fbaub_EX_glc__D_e
- lb_EX_gln__L_e = max(fbalb_EX_gln__L_e, (-gln__L_e) * bioreactor / dt)
- ub_EX_gln__L_e = fbaub_EX_gln__L_e
- lb_EX_glu__L_e = max(fbalb_EX_glu__L_e, (-glu__L_e) * bioreactor / dt)
- ub_EX_glu__L_e = fbaub_EX_glu__L_e
- lb_EX_h2o_e = max(fbalb_EX_h2o_e, (-h2o_e) * bioreactor / dt)
- ub_EX_h2o_e = fbaub_EX_h2o_e
- lb_EX_h_e = max(fbalb_EX_h_e, (-h_e) * bioreactor / dt)
- ub_EX_h_e = fbaub_EX_h_e
- lb_EX_lac__D_e = max(fbalb_EX_lac__D_e, (-lac__D_e) * bioreactor / dt)
- ub_EX_lac__D_e = fbaub_EX_lac__D_e
- lb_EX_mal__L_e = max(fbalb_EX_mal__L_e, (-mal__L_e) * bioreactor / dt)
- ub_EX_mal__L_e = fbaub_EX_mal__L_e
- lb_EX_nh4_e = max(fbalb_EX_nh4_e, (-nh4_e) * bioreactor / dt)
- ub_EX_nh4_e = fbaub_EX_nh4_e
- lb_EX_o2_e = max(fbalb_EX_o2_e, (-o2_e) * bioreactor / dt)
- ub_EX_o2_e = fbaub_EX_o2_e
- lb_EX_pi_e = max(fbalb_EX_pi_e, (-pi_e) * bioreactor / dt)
- ub_EX_pi_e = fbaub_EX_pi_e
- lb_EX_pyr_e = max(fbalb_EX_pyr_e, (-pyr_e) * bioreactor / dt)
- ub_EX_pyr_e = fbaub_EX_pyr_e
- lb_EX_succ_e = max(fbalb_EX_succ_e, (-succ_e) * bioreactor / dt)
- ub_EX_succ_e = fbaub_EX_succ_e

Functions
- max(x, y) = {x if x > y; otherwise y}
- min(x, y) = {x if x < y; otherwise y}

Parameters
dt (fba timestep) = 0.1 3600*second; zero (zero bound) = 0 10^-3 mole 3600*second^-1; lb_default (default lower bound) = -1000 10^-3 mole 3600*second^-1; ub_default (default upper bound) = 1000 10^-3 mole 3600*second^-1; fbalb_EX_ac_e = 0 10^-3 mole 3600*second^-1; fbaub_EX_ac_e = 1000 10^-3 mole 3600*second^-1; fbalb_EX_acald_e = 0 10^-3 mole 3600*second^-1; fbaub_EX_acald_e = 1000 10^-3 mole 3600*second^-1; fbalb_EX_akg_e = 0 10^-3 mole 3600*second^-1; fbaub_EX_akg_e = 1000 10^-3 mole 3600*second^-1; fbalb_EX_co2_e = -1000 10^-3 mole 3600*second^-1; fbaub_EX_co2_e = 1000 10^-3 mole 3600*second^-1
fbalb_EX_etoh_e = 0 10^-3 mole 3600*second^-1; fbaub_EX_etoh_e = 1000 10^-3 mole 3600*second^-1; fbalb_EX_for_e = 0 10^-3 mole 3600*second^-1; fbaub_EX_for_e = 1000 10^-3 mole 3600*second^-1; fbalb_EX_fru_e = 0 10^-3 mole 3600*second^-1; fbaub_EX_fru_e = 1000 10^-3 mole 3600*second^-1; fbalb_EX_fum_e = 0 10^-3 mole 3600*second^-1; fbaub_EX_fum_e = 1000 10^-3 mole 3600*second^-1; fbalb_EX_glc__D_e = -10 10^-3 mole 3600*second^-1; fbaub_EX_glc__D_e = 1000 10^-3 mole 3600*second^-1; fbalb_EX_gln__L_e = 0 10^-3 mole 3600*second^-1; fbaub_EX_gln__L_e = 1000 10^-3 mole 3600*second^-1
fbalb_EX_glu__L_e = 0 10^-3 mole 3600*second^-1; fbaub_EX_glu__L_e = 1000 10^-3 mole 3600*second^-1; fbalb_EX_h2o_e = -1000 10^-3 mole 3600*second^-1; fbaub_EX_h2o_e = 1000 10^-3 mole 3600*second^-1; fbalb_EX_h_e = -1000 10^-3 mole 3600*second^-1; fbaub_EX_h_e = 1000 10^-3 mole 3600*second^-1; fbalb_EX_lac__D_e = 0 10^-3 mole 3600*second^-1; fbaub_EX_lac__D_e = 1000 10^-3 mole 3600*second^-1; fbalb_EX_mal__L_e = 0 10^-3 mole 3600*second^-1; fbaub_EX_mal__L_e = 1000 10^-3 mole 3600*second^-1; fbalb_EX_nh4_e = -1000 10^-3 mole 3600*second^-1; fbaub_EX_nh4_e = 1000 10^-3 mole 3600*second^-1
fbalb_EX_o2_e = -1000 10^-3 mole 3600*second^-1; fbaub_EX_o2_e = 1000 10^-3 mole 3600*second^-1; fbalb_EX_pi_e = -1000 10^-3 mole 3600*second^-1; fbaub_EX_pi_e = 1000 10^-3 mole 3600*second^-1; fbalb_EX_pyr_e = 0 10^-3 mole 3600*second^-1; fbaub_EX_pyr_e = 1000 10^-3 mole 3600*second^-1; fbalb_EX_succ_e = 0 10^-3 mole 3600*second^-1; fbaub_EX_succ_e = 1000 10^-3 mole 3600*second^-1